Drug: Disitamab vedotin (USAN/INN)
KEGG drug D12989

## Properties
Type: Antibody-drug conjugate

## Efficacy
Antineoplastic
